Organism: Homo sapiens
Modification: cleavage

Substrates and sites (the sources may list a subunit or partner of the modifying enzyme):
- [this protein]: Asp21 [HPRD; PMID 12860980]; Asp25 [HPRD; PMID 12860980]; Asn323 [HPRD; PMID 11085925, 12860980]

Enzyme: LGMN
Protein name: Legumain